Automatic matches of the figure's words to Homo sapiens gene names (unchecked): FNTA, FNTB, RHO, RABGGTA, RABGGTB, PTAR1, FBXL2, SKP1

Caption: Prenyltransferases mediate the prenylation of proteins through recognition of CAAX or dicysteine motifs. There is some overlap in the composition of individual complexes: FNTA pairs with different catalytic subunits (FNTB, PGGT1B) to form FTase and GGTase I; the catalytic subunit RABGGTB pairs with different subunits (RABGGTA/PTAR3, PTAR1) to form GGTase 2 (also known as RabGGTase) and GGTase 3. Chaperone proteins REP and SKP1 are respectively required for geranylgeranylation by GGTase 2 and newly identified GGTase 3. FTase inhibitors (FTI) have clinical potential in tumors driven by H-RAS, which is exclusively farnesylated. Currently available GGTase inhibitors (GGTI) competitively inhibit GGTase I by acting as a CAAX peptidomimetic though their activity towards GGTase 3 is not well characterized. Clickable prenylation probes provide tools to assess the substrates of each prenyltransferase using either targeted or global approaches using fluorescent tags like tetramethylrhodamine (TAMRA) azide (N3-TAMRA) or biotin-labeling with biotin azide (N3-Biotin).
Paper: Targeting the Mevalonate Pathway in Cancer. Dennis Juarez, et al. Trends Cancer. ;7(6):525-540. PMC8137523, F5
Pathway figure: Prenyltransferase biology is key to identifying targets of statin anti-cancer effects
